TTLL7-IT1 (Homo sapiens): relations recorded in Comparative Toxicogenomics Database

TTLL7-IT1 is affected by propofol [PMID 35238236].